Disease: Aicardi syndrome
KEGG disease H01776
Category: Congenital malformation

Aicardi syndrome is a rare neurodevelopmental disorder. The main diagnostic features are agenesis of corpus callosum, chorioretinal lacunae, and infantile spasms. Along with agenesis of corpus callosum, typical brain abnormalities include polymicrogyria, periventricular and subcortical heterotopia, intracranial cysts, cerebellar abnormalities, and enlarged cisterna magna. Neurological abnormalities include microcephaly, optic nerve coloboma, developmental delay, mental retardation, intractable epilepsy, hypotonia and limb hypertonia with spasticity. The etiology of Aicardi syndrome is still unknown. However, as the disorder is only observed in females and in males with chromosome 47, XXY, it is assumed to be caused by a de novo mutation on the X chromosome and inherited in a dominant manner with lethality in males.

[Classification]
- Human diseases in ICD-11 classification > 20 Developmental anomalies > Multiple developmental anomalies or syndromes > LD20  Syndromes with central nervous system anomalies as a major feature

[Cross-references]
- ICD-11: LD20.Y
- MeSH: D058540
- OMIM: 304050

[References]
- Singh P et al. Aicardi syndrome. Singapore Med J 53:e153-5 (2012)
- Lund C et al. Aicardi syndrome: an epidemiologic and clinical study in Norway. Pediatr Neurol 52:182-6.e3 (2015) doi:10.1016/j.pediatrneurol.2014.10.022
